Organisms with evidence: Lampranthus sociorum
Source: PlantCyc 17.0

Reactions in order:
1. betanin + 1-O-(4-coumaroyl)-β-D-glucose + H+ => lampranthin I + D-glucopyranose (EC 2.3.1)
   enzyme: betanin O-4-coumaroyl transferase [Lampranthus sociorum], gene not recorded (protein 1-O-hydroxycinnamoyl-β-glucose:betanin O-hydroxycinnamoyltransferase). Note: The activity of a 1-O-hydroxycinnamoyl-β-glucose:betanin O-hydroxycinnamoyltransferase has been identified and partially purified from petals of Lampranthus sociorum. The aromatic acyltransferase was able to convert betanin to lampranthin I when utilizing 1-O-(4-coumaroyl)-β-D-glucose and to lampranthin II when utilizing 1-O-feruloyl-β-D-glucose. The enzyme had a narrow substrate spectrum using only acyl-glucose donors and betanin as acceptor.
2. betanin + 1-O-feruloyl-β-D-glucose + H+ => lampranthin II + D-glucopyranose (EC 2.3.1)
   enzyme: betanin O-feruloyltransferase [Lampranthus sociorum], gene not recorded (protein 1-O-hydroxycinnamoyl-β-glucose:betanin O-hydroxycinnamoyltransferase). Note: The activity of a 1-O-hydroxycinnamoyl-β-glucose:betanin O-hydroxycinnamoyltransferase has been identified and partially purified from petals of Lampranthus sociorum. The aromatic acyltransferase was able to convert betanin to lampranthin I when utilizing 1-O-(4-coumaroyl)-β-D-glucose and to lampranthin II when utilizing 1-O-feruloyl-β-D-glucose. The enzyme had a narrow substrate spectrum using only acyl-glucose donors and betanin as acceptor.

The pathway described above is: lampranthin biosynthesis

Identifier: PWY-7265
Pathway class: Alkaloid Biosynthesis
Linked pathways: betanin -> betacyanin biosynthesis
Expected taxonomic range: Caryophyllales
References: PMID 12620337, 8688183, 16616872, 18471436

Summary:
Lampranthin I and lampranthin II belong to the compound class of acylated betacyanins which are widespread among the Caryophyllales. In this order the red and yellow betacyanin pigments replace the anthocyanins in flowers and fruits usually present in most of the other plant families. Betalains are valued because of their antioxidant and radical scavenging properties and are therefore often used as food accessories (reviewed in [PMID 12620337]). The exact structures of the lampranthins had been a matter of debate for some time. However, lampranthin II has been isolated from Lampranthus and Phytolacca and structurally elucidated [PMID 8688183]. Acyltransferases can either utilize acyl-CoA's which usually belong in the BAHD family [PMID 16616872] or employ acyl-glucose as acyl donor [PMID 18471436] (see as an example anthocyanidin 3-malylglucoside biosynthesis (acyl-glucose dependent)). The formation of lampranthin I and lampranthin II is catalyzed by the action of aromatic acyl transferases, i.e. 1-O-hydroxycinnamoyl-β-glucose:betanin O-hydroxycinnamoyltransferase. The enzyme has been identified an partially characterized from petals of Lampranthin sociorum and shown to exhibit a rather narrow and specific substrate spectrum with regard to acyl-donor and acyl-acceptor.
